A compound

[Properties]
* Formula: C33H35FN2O5
* Exact mass: 558.2530
* Mol weight: 558.64

The compound described above: Atorvastatin
KEGG compound C06834

[Comment]
* Same as: D07474

[Cross-references]
* CAS: 134523-00-5
* PubChem: 9052
* ChEBI: 39548
* PDB-CCD: 117[PDBj]
* NIKKAJI: J596.930A
